The Tube-forming Protein in the Mycobacterial Envelop (TiME) Family (TC 1.B.102)
============================================================

Transporter Classification Database family. Class 1: Channels/Pores; subclass 1.B: β-Barrel Porins. 6 transport systems.

1.B.102.1.1  The TiME tube protein in the outer membrane of M. smegmatis. It is of 198 aas in length. The 3.d structure is known (see family description).
  Example: Time of Mycobacterium (Mycolicibacterium) smegmatis
  Protein: 7CU9_A - A Chain A, Tube-forming protein in Mycobacterial Envelpe, TiME - Mycolicibacterium smegmatis MC2 155

1.B.102.1.2  The TiME tube protein in the outer membrane of M. tuberculosis. It is of 214 aas in length (See family description for details).
  Example: TiME protein of Mycobacterium tuberculosis
  Protein: Rv3705c (I6XI06) - Conserved protein - Mycobacterium tuberculosis (strain ATCC 25618 / H37Rv) - 1 TMS

1.B.102.1.3  PknH-like extracellular domain-containing protein of 209 aas and 1 N-terminal TMS.
  Example: PknH-like protein of Segniliparus rugosus
  Protein: E5XLE8 - PknH-like extracellular domain-containing protein - Segniliparus rugosus (strain ATCC BAA-974 / DSM 45345 / CCUG 50838 / CIP 108380 / JCM 13579 / CDC 945)

1.B.102.1.4  PknH-like extracellular domain-containing protein of 252 aas and 1 N-terminal TMS.
  Example: PknH-like protein of Segniliparus rugosus
  Protein: D6Z942 - PknH-like extracellular domain-containing protein - Segniliparus rotundus (strain ATCC BAA-972 / CDC 1076 / CIP 108378 / DSM 44985 / JCM 13578) - 1 TMS

1.B.102.1.5  Uncharacterized protein of 234 aas and 1 N-terminal TMS.
  Example: UP of Mycolicibacterium thermoresistibile
  Protein: G7CM51 - Transmembrane serine/threonine-protein kinase - Mycolicibacterium thermoresistibile (strain ATCC 19527 / DSM 44167 / CIP 105390 / JCM 6362 / NCTC 10409 / 316) (Mycobacterium thermoresistibile) - 1 TMS

1.B.102.1.6  Uncharacterized protein of 203 aas and possibly 1 N-terminal TMS and 1 C-terminal TMS.
  Example: UP of Mycolicibacterium paratuberculosis
  Protein: Q73X05 - PknH-like extracellular domain-containing protein - Mycolicibacterium paratuberculosis (strain ATCC BAA-968 / K-10) (Mycobacterium paratuberculosis)